sarpogrelate
Mus musculus, Comparative Toxicogenomics Database, MeSH C064294

Sarpogrelate results in decreased expression of mRNA:
- Serpine2 (PMID 24107419)

Interactions in context:
- [sarpogrelate results in increased activity of AKT1 protein] inhibits the reaction [Serotonin results in increased ubiquitination of and results in increased degradation of IRS1 protein] (PMID 22975078)
- Carbidopa promotes the reaction [sarpogrelate inhibits the reaction [Carbon Tetrachloride results in decreased expression of ATP6 protein]] (PMID 35202708)
- sarpogrelate inhibits the reaction [Carbon Tetrachloride results in decreased expression of ATP6 protein] (PMID 35202708)
- sarpogrelate promotes the reaction [Carbidopa inhibits the reaction [Carbon Tetrachloride results in decreased expression of ATP6 protein]] (PMID 35202708)
- Carbidopa promotes the reaction [sarpogrelate inhibits the reaction [Carbon Tetrachloride results in increased expression of BAX protein]] (PMID 35202708)
- sarpogrelate inhibits the reaction [Carbon Tetrachloride results in increased expression of BAX protein] (PMID 35202708)
- sarpogrelate promotes the reaction [Carbidopa inhibits the reaction [Carbon Tetrachloride results in increased expression of BAX protein]] (PMID 35202708)
- Carbidopa promotes the reaction [sarpogrelate inhibits the reaction [Carbon Tetrachloride results in decreased expression of BCL2 protein]] (PMID 35202708)
- [sarpogrelate co-treated with Carbidopa] inhibits the reaction [Cisplatin results in decreased expression of BCL2 protein] (PMID 34560070)
- sarpogrelate inhibits the reaction [Carbon Tetrachloride results in decreased expression of BCL2 protein] (PMID 35202708)
- sarpogrelate inhibits the reaction [Cisplatin results in decreased expression of BCL2 protein] (PMID 34560070)
- sarpogrelate promotes the reaction [Carbidopa inhibits the reaction [Carbon Tetrachloride results in decreased expression of BCL2 protein]] (PMID 35202708)
- Carbidopa promotes the reaction [sarpogrelate inhibits the reaction [Carbon Tetrachloride results in increased cleavage of CASP3 protein]] (PMID 35202708)
- [sarpogrelate co-treated with Carbidopa] inhibits the reaction [Cisplatin results in increased cleavage of CASP3 protein] (PMID 34560070)
- sarpogrelate inhibits the reaction [Carbon Tetrachloride results in increased cleavage of CASP3 protein] (PMID 35202708)
- sarpogrelate inhibits the reaction [Cisplatin results in increased cleavage of CASP3 protein] (PMID 34560070)
- sarpogrelate promotes the reaction [Carbidopa inhibits the reaction [Carbon Tetrachloride results in increased cleavage of CASP3 protein]] (PMID 35202708)
- Carbidopa promotes the reaction [sarpogrelate inhibits the reaction [Carbon Tetrachloride results in increased cleavage of CASP9 protein]] (PMID 35202708)
- [sarpogrelate co-treated with Carbidopa] inhibits the reaction [Cisplatin results in increased cleavage of CASP9 protein] (PMID 34560070)
- sarpogrelate inhibits the reaction [Carbon Tetrachloride results in increased cleavage of CASP9 protein] (PMID 35202708)
- sarpogrelate inhibits the reaction [Cisplatin results in increased cleavage of CASP9 protein] (PMID 34560070)
- sarpogrelate promotes the reaction [Carbidopa inhibits the reaction [Carbon Tetrachloride results in increased cleavage of CASP9 protein]] (PMID 35202708)
- sarpogrelate inhibits the reaction [[Dietary Fats co-treated with Fructose] results in increased expression of CCL2 protein] (PMID 26824242)
- Carbidopa promotes the reaction [sarpogrelate inhibits the reaction [Carbon Tetrachloride results in decreased expression of CYTB protein]] (PMID 35202708)
- sarpogrelate promotes the reaction [Carbidopa inhibits the reaction [Carbon Tetrachloride results in decreased expression of CYTB protein]] (PMID 35202708)
- [sarpogrelate co-treated with Carbidopa] inhibits the reaction [Carbon Tetrachloride results in increased expression of DDC mRNA] (PMID 35202708)
- sarpogrelate inhibits the reaction [Carbon Tetrachloride results in increased expression of DDC mRNA] (PMID 35202708)
- sarpogrelate inhibits the reaction [Carbon Tetrachloride results in increased expression of DDC protein] (PMID 35202708)
- sarpogrelate inhibits the reaction [Cisplatin results in increased expression of DDC protein] (PMID 34560070)
- Carbidopa promotes the reaction [sarpogrelate inhibits the reaction [Carbon Tetrachloride results in increased expression of DNM1L protein]] (PMID 35202708)
- sarpogrelate inhibits the reaction [Carbon Tetrachloride results in increased expression of DNM1L protein] (PMID 35202708)
- sarpogrelate promotes the reaction [Carbidopa inhibits the reaction [Carbon Tetrachloride results in increased expression of DNM1L protein]] (PMID 35202708)
- sarpogrelate inhibits the reaction [Oxygen deficiency results in increased expression of FABP1 protein] (PMID 24107419)
- Carbidopa promotes the reaction [sarpogrelate inhibits the reaction [Carbon Tetrachloride results in increased expression of FIS1 protein]] (PMID 35202708)
- sarpogrelate inhibits the reaction [Carbon Tetrachloride results in increased expression of FIS1 protein] (PMID 35202708)
- sarpogrelate promotes the reaction [Carbidopa inhibits the reaction [Carbon Tetrachloride results in increased expression of FIS1 protein]] (PMID 35202708)
- Carbidopa promotes the reaction [sarpogrelate inhibits the reaction [Carbon Tetrachloride results in increased activity of GPT protein]] (PMID 35202708)
- sarpogrelate inhibits the reaction [Carbon Tetrachloride results in increased activity of GPT protein] (PMID 35202708)
- sarpogrelate promotes the reaction [Carbidopa inhibits the reaction [Carbon Tetrachloride results in increased activity of GPT protein]] (PMID 35202708)
- [sarpogrelate co-treated with Carbidopa] inhibits the reaction [Cisplatin results in increased expression of IL1B protein] (PMID 34560070)
- sarpogrelate inhibits the reaction [Cisplatin results in increased expression of IL1B protein] (PMID 34560070)
- sarpogrelate inhibits the reaction [[Dietary Fats co-treated with Streptozocin] results in increased expression of KDR protein] (PMID 27097221)
- Carbidopa promotes the reaction [sarpogrelate inhibits the reaction [Carbon Tetrachloride results in increased expression of MAOA protein]] (PMID 35202708)
- [sarpogrelate co-treated with Carbidopa] inhibits the reaction [Carbon Tetrachloride results in increased expression of MAOA mRNA] (PMID 35202708)
- [sarpogrelate co-treated with Carbidopa] inhibits the reaction [Cisplatin results in increased expression of MAOA protein] (PMID 34560070)
- sarpogrelate inhibits the reaction [Carbon Tetrachloride results in increased expression of MAOA mRNA] (PMID 35202708)
- sarpogrelate inhibits the reaction [Carbon Tetrachloride results in increased expression of MAOA protein] (PMID 35202708)
- sarpogrelate inhibits the reaction [Cisplatin results in increased expression of MAOA protein] (PMID 34560070)
- sarpogrelate promotes the reaction [Carbidopa inhibits the reaction [Carbon Tetrachloride results in increased expression of MAOA protein]] (PMID 35202708)
- Carbidopa promotes the reaction [sarpogrelate inhibits the reaction [Carbon Tetrachloride results in decreased expression of MFN1 protein]] (PMID 35202708)
- [sarpogrelate co-treated with Carbidopa] inhibits the reaction [Carbon Tetrachloride results in decreased expression of MFN1 protein] (PMID 35202708)
- sarpogrelate inhibits the reaction [Carbon Tetrachloride results in decreased expression of MFN1 protein] (PMID 35202708)
- Carbidopa promotes the reaction [sarpogrelate inhibits the reaction [Carbon Tetrachloride results in decreased expression of ND1 protein]] (PMID 35202708)
- [sarpogrelate co-treated with Carbidopa] inhibits the reaction [Carbon Tetrachloride results in decreased expression of ND1 protein] (PMID 35202708)
- sarpogrelate inhibits the reaction [Carbon Tetrachloride results in decreased expression of ND1 protein] (PMID 35202708)
- sarpogrelate inhibits the reaction [[Dietary Fats co-treated with Streptozocin] results in increased expression of PECAM1 protein] (PMID 27097221)
- [sarpogrelate co-treated with Carbidopa] inhibits the reaction [Cisplatin results in increased phosphorylation of RELA protein] (PMID 34560070)
- sarpogrelate inhibits the reaction [Cisplatin results in increased phosphorylation of RELA protein] (PMID 34560070)
- sarpogrelate inhibits the reaction [[Dietary Fats co-treated with Streptozocin] results in increased expression of SERPINE2 protein] (PMID 27097221)
- sarpogrelate inhibits the reaction [[TGFB1 protein co-treated with Serotonin] results in increased expression of SERPINE2 mRNA] (PMID 24107419, 27097221)
- sarpogrelate inhibits the reaction [[TGFB1 protein co-treated with Serotonin] results in increased secretion of SERPINE2 protein] (PMID 27097221)
- [sarpogrelate co-treated with Carbidopa] inhibits the reaction [Cisplatin results in increased phosphorylation of STAT3 protein] (PMID 34560070)
- sarpogrelate inhibits the reaction [Cisplatin results in increased phosphorylation of STAT3 protein] (PMID 34560070)
- sarpogrelate inhibits the reaction [[Dietary Fats co-treated with Streptozocin] results in increased expression of TGFB1 protein] (PMID 27097221)
- [sarpogrelate co-treated with Carbidopa] inhibits the reaction [Cisplatin results in increased expression of TNF protein] (PMID 34560070)
- sarpogrelate inhibits the reaction [Cisplatin results in increased expression of TNF protein] (PMID 34560070)
- [sarpogrelate co-treated with Carbidopa] inhibits the reaction [Carbon Tetrachloride results in increased expression of TPH1 mRNA] (PMID 35202708)
- [sarpogrelate co-treated with Carbidopa] inhibits the reaction [Carbon Tetrachloride results in increased expression of TPH1 protein] (PMID 35202708)
- sarpogrelate inhibits the reaction [Carbon Tetrachloride results in increased expression of TPH1 mRNA] (PMID 35202708)
- sarpogrelate inhibits the reaction [Carbon Tetrachloride results in increased expression of TPH1 protein] (PMID 35202708)
- sarpogrelate inhibits the reaction [Cisplatin results in increased expression of TPH1 protein] (PMID 34560070)

Effects on cell and tissue processes:
- Carbidopa promotes the reaction [sarpogrelate inhibits the reaction [Carbon Tetrachloride results in increased apoptotic process]], in Liver (PMID 35202708)
- [sarpogrelate co-treated with Carbidopa] inhibits the reaction [Cisplatin results in increased apoptotic process], in Kidney Tubules, Proximal, Epithelial Cells (PMID 34560070)
- sarpogrelate inhibits the reaction [Carbon Tetrachloride results in increased apoptotic process], in Liver (PMID 35202708)
- sarpogrelate inhibits the reaction [Cisplatin results in increased apoptotic process], in Kidney Tubules, Proximal, Epithelial Cells (PMID 34560070)
- sarpogrelate promotes the reaction [Carbidopa inhibits the reaction [Carbon Tetrachloride results in increased apoptotic process]], in Liver (PMID 35202708)
- [Carbidopa co-treated with sarpogrelate] inhibits the reaction [[Carbon Tetrachloride affects ATP metabolic process] which results in decreased abundance of Adenosine Triphosphate], in Liver (PMID 35202708)
- [sarpogrelate co-treated with Carbidopa] inhibits the reaction [[Carbon Tetrachloride affects ATP metabolic process] which results in decreased abundance of Adenosine Triphosphate], in Liver (PMID 35202708)
- sarpogrelate inhibits the reaction [[Carbon Tetrachloride affects ATP metabolic process] which results in decreased abundance of Adenosine Triphosphate], in Liver (PMID 35202708)
- [sarpogrelate co-treated with Carbidopa] inhibits the reaction [[Cisplatin affects creatinine metabolic process] which results in increased abundance of Creatinine], in Serum (PMID 34560070)
- sarpogrelate inhibits the reaction [[Cisplatin affects creatinine metabolic process] which results in increased abundance of Creatinine], in Serum (PMID 34560070)
- [sarpogrelate co-treated with Pravastatin] affects cytokine production involved in inflammatory response (PMID 26950217)
- Carbidopa promotes the reaction [sarpogrelate inhibits the reaction [[Carbon Tetrachloride affects hydrogen peroxide metabolic process] which results in increased abundance of Hydrogen Peroxide]], in Liver (PMID 35202708)
- sarpogrelate inhibits the reaction [[Carbon Tetrachloride affects hydrogen peroxide metabolic process] which results in increased abundance of Hydrogen Peroxide], in Liver (PMID 35202708)
- sarpogrelate promotes the reaction [Carbidopa inhibits the reaction [[Carbon Tetrachloride affects hydrogen peroxide metabolic process] which results in increased abundance of Hydrogen Peroxide]], in Liver (PMID 35202708)
- Carbidopa promotes the reaction [sarpogrelate inhibits the reaction [Carbon Tetrachloride results in increased L-aspartate:2-oxoglutarate aminotransferase activity]], in Serum (PMID 35202708)
- sarpogrelate inhibits the reaction [Carbon Tetrachloride results in increased L-aspartate:2-oxoglutarate aminotransferase activity], in Serum (PMID 35202708)
- sarpogrelate promotes the reaction [Carbidopa inhibits the reaction [Carbon Tetrachloride results in increased L-aspartate:2-oxoglutarate aminotransferase activity]], in Serum (PMID 35202708)
- [sarpogrelate co-treated with Carbidopa] inhibits the reaction [[Cisplatin affects lipid catabolic process] which results in increased abundance of Malondialdehyde], in Kidney (PMID 34560070)
- sarpogrelate inhibits the reaction [[Cisplatin affects lipid catabolic process] which results in increased abundance of Malondialdehyde], in Kidney (PMID 34560070)
- [sarpogrelate co-treated with Pravastatin] affects macrophage derived foam cell differentiation (PMID 26950217)
- sarpogrelate inhibits the reaction [Cisplatin results in increased necrotic cell death], in Kidney Tubules, Proximal, Epithelial Cells (PMID 34560070)
- sarpogrelate inhibits the reaction [[Dietary Fats co-treated with Fructose] results in increased positive regulation of leukocyte adhesion to vascular endothelial cell], in Femoral Artery (PMID 26824242)
- [Carbidopa co-treated with sarpogrelate] inhibits the reaction [[Cisplatin affects reactive oxygen species metabolic process] which results in increased abundance of Reactive Oxygen Species], in Kidney (PMID 34560070)
- sarpogrelate inhibits the reaction [[Cisplatin affects reactive oxygen species metabolic process] which results in increased abundance of Reactive Oxygen Species], in Kidney (PMID 34560070)
- Carbidopa promotes the reaction [sarpogrelate inhibits the reaction [[Carbon Tetrachloride affects serotonin metabolic process] which results in increased abundance of Serotonin]], in Liver (PMID 35202708)
- [sarpogrelate co-treated with Carbidopa] inhibits the reaction [[Cisplatin affects serotonin metabolic process] which results in increased abundance of Serotonin], in Kidney (PMID 34560070)
- sarpogrelate inhibits the reaction [[Carbon Tetrachloride affects serotonin metabolic process] which results in increased abundance of Serotonin], in Liver (PMID 35202708)
- sarpogrelate inhibits the reaction [[Cisplatin affects serotonin metabolic process] which results in increased abundance of Serotonin], in Kidney (PMID 34560070)
- sarpogrelate promotes the reaction [Carbidopa inhibits the reaction [[Carbon Tetrachloride affects serotonin metabolic process] which results in increased abundance of Serotonin]], in Liver (PMID 35202708)
- [sarpogrelate co-treated with Pravastatin] affects smooth muscle cell proliferation (PMID 26950217)
- [sarpogrelate co-treated with Carbidopa] inhibits the reaction [Cisplatin results in decreased superoxide dismutase activity], in Kidney (PMID 34560070)
- sarpogrelate inhibits the reaction [Cisplatin results in decreased superoxide dismutase activity], in Kidney (PMID 34560070)
